Type: protein
Organism: Homo sapiens

Curated causal relations that act on it:
1. HBA1 (Hemoglobin subunit alpha) up-regulates the activity of [this protein] by binding.
  Evidence (PMID 16522161; Homo sapiens; Regulation): These data suggest that hemoglobin may mediate a stimulatory effect on erythropoiesis through the activation of [this protein] on hematopoietic progenitor cells.
2. HBB (Hemoglobin subunit beta) up-regulates the activity of [this protein] by binding.
  Evidence (PMID 16522161; Homo sapiens; Regulation): These data suggest that hemoglobin may mediate a stimulatory effect on erythropoiesis through the activation of [this protein] on hematopoietic progenitor cells.
3. CSNK2B (Casein kinase II subunit beta) up-regulates the activity of [this protein] by phosphorylation at Ser1085 (RQRLAVSsRGENLVH).
  Evidence (PMID 11298324; in vitro): Interaction of [this protein] with the regulatory subunit of casein kinase II (CKII) and dependence of [this protein] signaling on CKII and protein kinase C.   Inhibition studies using specific kinase inhibitors reveal that both CKII and PKC are involved in the [this protein] signaling mechanism resulting in the secretion of proinflammatory cytokines.
4. PRKCA (Protein kinase C alpha type) acts, with unknown effect, on [this protein] by phosphorylation at Ser1084 (QRQRLAVsSRGENLV).
  Evidence (PMID 11298324; Homo sapiens, macrophage): Furthermore, we demonstrated that the cytoplasmic domains of [this protein] variants are phosphorylated by PKC-alpha in vitro. Inhibition studies using specific kinase inhibitors reveal that both CKII and PKC are involved in the [this protein] signaling mechanism resulting in the secretion of proinflammatory cytokines.

Regulated entity: CD163
Identifier: Q86VB7
Protein name: Scavenger receptor cysteine-rich type 1 protein M130